1 reaction in ModelSEED biochemistry, ordered through shared intermediates.

1. (S)-Lactate:NAD+ oxidoreductase (rxn00499): NAD + L-Lactate <=> NADH + Pyruvate + H+. EC 1.1.1.27; dG'0 4.8 +/- 1.3 kcal/mol (openTECR)

These steps belong to the MetaCyc pathway pyruvate fermentation to lactate.
Classes: pyruvate fermentation to lactate; Pyruvate Fermentation to Acetate; Sucrose Degradation; Fermentation to Lactate; Pyruvate Fermentation to Ehanol; Fermentation to Acetate; Fermentation of Pyruvate; Fermentation to Short-Chain Fatty Acids; Fermentation to Alcohols; Sugar Alcohol Degradation; ; Sugar Degradation; Sugar Derivative Degradation; Carboxylate Degradation; Carbohydrate Degradation; Generation of Precursor Metabolite and Energy; Secondary Metabolite Degradation; Degradation/Utilization/Assimilation
Contained in: pyruvate fermentation to acetate and lactate I; pyruvate fermentation to acetate and lactate II; homolactic fermentation; Bifidobacterium shunt; hexitol fermentation to lactate, formate, ethanol and acetate; superpathway of glucose and xylose degradation; heterolactic fermentation; superpathway of anaerobic sucrose degradation